MNXR159533: Lipase, Extracellular, Formation of 1-Oleoylglycerol

Reaction: 1-(9Z-octadecenoyl)-glycerol (MNXM1370565) + Rtotal c (MNXM739608) = Diacylglycerol (homo sapiens) (MNXM738565) + H2O (WATER)
Not balanced or not checked.

The same reaction in each source database:
- BiGG MAGOLE_HSe (Lipase, Extracellular, Formation of 1-Oleoylglycerol): H+ + Rtotal c + 1-Oleoylglycerol = H2O H2O + Diacylglycerol (homo sapiens)
